EC 3.1.1.20: tannase (BRENDA) (part 4 of 13)
Reaction: digallate + H2O = 2 gallate

Substrates and products (continued):
- tannic acid + H2O -> gallic acid + ? (the enzyme reaction in the reaction assay is terminated by the addition of BSA (1 mg/ml), which precipitates the remaining tannic acid); Klebsiella pneumoniae subsp. pneumoniae, Klebsiella pneumoniae subsp. pneumoniae TAH10 [Kumar 2016]
- tannic acid + H2O -> gallic acid + D-glucose; Aspergillus tamarii, Aspergillus tamarii IMI388810 (B), Aspergillus awamori, Aspergillus awamori MTCC9299, Aspergillus oryzae, Lactiplantibacillus plantarum, Hyalopus sp., Hyalopus sp. DSF3, Aspergillus niger, Aspergillus niger GH1, Bacillus licheniformis, Bacillus licheniformis KBR6, Fusarium subglutinans, Blastobotrys adeninivorans, Aspergillus heteromorphus, Aspergillus heteromorphus MTCC 8818, Trametes elegans [Enemuor 2009, Chhokar 2010a, Rodrigues 2008, Curiel 2009, Mahapatra 2009, Mata-Gomez 2009, Mohapatra 2009, Hamdy 2008, Boeer 2009, Chhokar 2010b, Flores-Maltos 2011, Ordonez 2011]
- tannic acid + H2O -> gallic acid + D-glucose (highest rate of tannase activity at 1.5-2.5% (w/v) tannic acid); Aspergillus oryzae, Aspergillus japonicus [Abdel-Nabey 2011]
- tannic acid + H2O -> gallic acid + D-glucose (lowest activity); Aspergillus awamori, Aspergillus awamori BTMFW032 [Beena 2010]
- tannic acid + n-propanol -> propyl gallate (transesterification, 3.2% conversion); Aspergillus awamori, Aspergillus awamori BTMFW032 [Beena 2011]
- tannin + H2O -> gallate + D-glucose (tannin is degraded by 55% while a combination of tannin and gelatin (1:1) results in 60% of tannin degradation); Citrobacter freundii [Murugan 2008]

Metals and ions:
- 1 mM EDTA has no significant effect; Lactiplantibacillus plantarum [Curiel 2009]
- Ba2+ has no significant effect on tannase activity up to 3 mM; Aspergillus heteromorphus [Chhokar 2010b]
- K+, Na+ and Cd2+ do not impact the tannase activity; Aspergillus niger [Liu 2018]
- enzyme activity is not affected significantly by most ions; Aspergillus phoenicis [Yao 2014b]
- no effect at 1 mM by K+, Ca2+, Zn2+, and urea; Lactiplantibacillus plantarum [Rodriguez 2008]
- no effect of the following metal ions at a concentration of 0.1 M: KCl, AlCl3, CdCl2 and SrCl2; Aspergillus oryzae [Iibuchi 1968]
- no effects by 1 mM Mg2+; Bacillus pumilus [Liang 2020]
- not affected by K+; Lactiplantibacillus plantarum [Jimenez 2014a]
- not affected by Mg2+, Mn2+, Ca2+, and Zn2+; Blastobotrys adeninivorans [Yao 2014b]
- poorly activating effect by Mg2+ at 10 mM; Aspergillus oryzae [Abdel-Naby 2016]
- the enzyme is not influenced by Zn2+ and Co2+; uncultured bacterium [Yao 2011]
- (NH4)6Mo7O24 (0.1 M, no effect on activity); Aspergillus oryzae [Iibuchi 1968]
- AgNO3 (activates); Aspergillus fumigatus [Cavalcanti 2018]
- Ba2+ (117.94% activity at 1 mM); Aspergillus nidulans [Goncalves 2011]
- BaCl2 (0.1 M, no effect on activity); Aspergillus oryzae [Iibuchi 1968]
- Br- (activates both isozymes TAH I and TAH II); Hypocreales sp. [Kasieczka-Burnecka 2007]
- Ca2+; Fusarium subglutinans, Lactiplantibacillus plantarum [Hamdy 2008, Jana 2014]
- Ca2+ (1 mM Ca2+ leads to 126% and 113% activity for the free and immobilized enzyme, respectively); uncultured bacterium [Yao 2014a]
- Ca2+ (1 mM increases activity by 81%); Lactiplantibacillus plantarum [Curiel 2009]
- Ca2+ (105.6% activity at 1 mM); Aspergillus heteromorphus [Chhokar 2010b]
- Ca2+ (109.51% activity at 1 mM); Aspergillus nidulans [Goncalves 2011]
- Ca2+ (12% activation at 1 mM); Kluyveromyces marxianus [Mahmoud 2018]
- Ca2+ (120% activity at 1 mM); Streptococcus gallolyticus [Jimenez 2014b]
- Ca2+ (126% activity at 1 mM); uncultured bacterium [Yao 2011]
- Ca2+ (Ca(CH3COO)2: 33% inhibition, at 20 mM concentration); Penicillium chrysogenum [Rajakumar 1983]
- Ca2+ (Ca(CH3COO)2: no effect at a concentration of 45 mM at 30°C); Candida sp. (in: Saccharomycetales) [Aoki 1976b]
- Ca2+ (CaCl2, 5 mM, no effect on the activity, both the free enzyme and the immoblized enzyme); Aspergillus oryzae [Abdel-Naby 1999]
- Ca2+ (CaCl2, no effect on the activity); Aspergillus niger [Barthomeuf 1994]
- Ca2+ (CaCl2: 0.1 M, no effect on activity); Aspergillus oryzae [Iibuchi 1968]
- Ca2+ (about 175% activity at 1 mM); Lactiplantibacillus plantarum [Jimenez 2014a]
- Ca2+ (activates 32% at 10 mM); Aspergillus oryzae [Abdel-Naby 2016]
- Ca2+ (at 1 mM stimulates by 16%); Aspergillus awamori [Chhokar 2010a]
- Ca2+ (highly stable in presence of 1 mM CaCl2); Aspergillus foetidus [Naidu 2008a]
- Cd2+ (121% activity at 1 mM); uncultured bacterium [Yao 2011]
- Cd2+ (42.2% activation at 1 mM); Kluyveromyces marxianus [Mahmoud 2018]
- Co2+; Aspergillus niger [Mata-Gomez 2009]
- Co2+ (0.1 M, no effect on activity); Aspergillus oryzae [Iibuchi 1968]
- Co2+ (1 mM Co2+ leads to 105% activity of the immobilized enzyme); uncultured bacterium [Yao 2014a]
- Co2+ (133.59% activity at 1 mM); Aspergillus nidulans [Goncalves 2011]
- Co2+ (Co(NO3)2: 36% inhibition, at 20 mM concentration); Penicillium chrysogenum [Rajakumar 1983]
- Co2+ (CoCl2 at 5 mM, free enzyme: 49.3% inhibition, immobilized enzyme: 24% inhibition); Aspergillus oryzae [Abdel-Naby 1999]
- Co2+ (CoCl2 no effect on activity); Aspergillus niger [Barthomeuf 1994]
- Co2+ (CoCl2: no effect at a concentration of 45 mM at 30°C); Candida sp. (in: Saccharomycetales) [Aoki 1976b]
- Co2+ (activates); Aspergillus nidulans [Yao 2014b]
- Co2+ (activates by about 30%); Aspergillus niger [Liu 2018]
- Cu+ (108.6% activity at 1 mM); Aspergillus heteromorphus [Chhokar 2010b]
- Cu2+ (106.2% activity at 1 mM); Aspergillus heteromorphus [Chhokar 2010b]
- Cu2+ (108% activity at 1 mM); uncultured bacterium [Yao 2011]
- Cu2+ (108.44% activity at 1 mM); Aspergillus nidulans [Goncalves 2011]
- Cu2+ (35.8% activation at 1 mM); Kluyveromyces marxianus [Mahmoud 2018]
- Cu2+ (CuCl2: 70% inhibition, 0.1 M); Aspergillus oryzae [Iibuchi 1968]
- Cu2+ (CuSO4 at 5 mM, free enzyme: 59% inhibition, immobilized enzyme: 44% inhibition); Aspergillus oryzae [Abdel-Naby 1999]
- Cu2+ (CuSO4: 53% inhibition, at 20 mM concentration); Penicillium chrysogenum [Rajakumar 1983]
- Cu2+ (CuSO4: 68% inhibition); Aspergillus niger [Barthomeuf 1994]
- Cu2+ (CuSO4: no effect at a concentration of 45 mM at 30°C); Candida sp. (in: Saccharomycetales) [Aoki 1976b]
- Cu2+ (highly stable in presence of 1 mM CuSO4); Aspergillus foetidus [Naidu 2008a]
- EDTA (EDTA does not affect the enzyme activity); Aspergillus ochraceus [Yao 2014b]
- Fe2+ (107.6% activity at 1 mM); Aspergillus heteromorphus [Chhokar 2010b]
- Fe3+ (144.44% activity at 10 mM); Aspergillus awamori [Beena 2010]
- Fe3+ (28.5% activation at 1 mM); Kluyveromyces marxianus [Mahmoud 2018]
- FeCl3 (0.1 M, no effect on activity); Aspergillus oryzae [Iibuchi 1968]
- FeCl3 (13% inhibition); Aspergillus niger [Barthomeuf 1994]
- FeSO4 (45% inhibition, at 20 mM concentration); Penicillium chrysogenum [Rajakumar 1983]
- FeSO4 (at 5 mM, free enzyme: 61.3% inhibition, immobilized enzyme: 28% inhibition); Aspergillus oryzae [Abdel-Naby 1999]
- Hg2+ (137.73% activity at 1 mM); Aspergillus nidulans [Goncalves 2011]
- Hg2+ (activates); Aspergillus nidulans [Yao 2014b]
- HgCl2 (5 mM, free enzyme: 13.7% inhibition, immobilized enzyme: 30% inhibition); Aspergillus oryzae [Abdel-Naby 1999]
- K+; Aspergillus niger, Fusarium subglutinans, Lactiplantibacillus plantarum [Sabu 2005, Hamdy 2008, Jana 2014]
- K+ (1 mM increases activity by 26%); Lactiplantibacillus plantarum [Curiel 2009]
- K+ (115.18% activity at 1 mM); Aspergillus nidulans [Goncalves 2011]
- K+ (176.62% activity at 10 mM); Aspergillus awamori [Beena 2010]
- K+ (at 1 mM stimulates by 9%); Aspergillus awamori [Chhokar 2010a]
- Li+ (14% activation at 1 mM); Kluyveromyces marxianus [Mahmoud 2018]
- Mg2+; Fusarium subglutinans [Hamdy 2008]
- Mg2+ (1 mM Mg2+ leads to 120% and 110% activity for the free and immobilized enzyme, respectively); uncultured bacterium [Yao 2014a]
- Mg2+ (110.5% activity at 1 mM); Lactiplantibacillus paraplantarum [Ueda 2014]
- Mg2+ (118.25% activity at 1 mM); Aspergillus nidulans [Goncalves 2011]
- Mg2+ (120% activity at 1 mM); uncultured bacterium [Yao 2011]
- Mg2+ (123.7% activity at 1 mM); Lactiplantibacillus plantarum [Ueda 2014]
- Mg2+ (Mg2+ is the most common requirement for optimum activity); Bacillus subtilis, Escherichia coli, Enterobacter cloacae, Lysinibacillus sphaericus, Bacillus cereus, Klebsiella pneumoniae, Selenomonas ruminantium, Rhodococcus sp., Enterobacter sp., Serratia ficaria [Jana 2014]
- Mg2+ (MgCl2 at 5 mM, free enzyme: 28.4% inhibition, immobilized enzyme: 14% inhibition); Aspergillus oryzae [Abdel-Naby 1999]
- Mg2+ (MgCl2, MgSO4: no effect at a concentration of 45 mM at 30°C); Candida sp. (in: Saccharomycetales) [Aoki 1976b]
- Mg2+ (MgCl2: no effect on activity); Aspergillus oryzae [Iibuchi 1968]
- Mg2+ (MgSO4 no effect on activity); Aspergillus niger [Barthomeuf 1994]
- Mg2+ (MgSO4: 17% inhibition, at 20 mM concentration); Penicillium chrysogenum [Rajakumar 1983]
- Mg2+ (about 120% activity at 1 mM); Lactiplantibacillus plantarum [Jimenez 2014a]
- Mg2+ (activates); Rhizopus arrhizus, Hypocreales sp. [Mukherjee 2006, Yao 2014b]
- Mg2+ (activates both isozymes TAH I and TAH II); Hypocreales sp. [Kasieczka-Burnecka 2007]
- Mg2+ (at 1 mM stimulates by 23.9%); Aspergillus awamori [Chhokar 2010a]
- Mg2+ (required for activity); Lactiplantibacillus plantarum [Aguilar-Zarate 2014]
- Mn2+; Fusarium subglutinans, Escherichia coli, Enterobacter cloacae [Hamdy 2008, Jana 2014]
- Mn2+ (0.1 M, no effect on activity); Aspergillus oryzae [Iibuchi 1968]
- Mn2+ (111.3% activity at 1 mM); Lactiplantibacillus paraplantarum [Ueda 2014]
- Mn2+ (115.8% activity at 1 mM); Aspergillus nidulans [Goncalves 2011]
- Mn2+ (MnCl2 no effect on activity); Aspergillus niger [Barthomeuf 1994]
- Mn2+ (MnSO4: 22% inhibition, at 20 mM concentration); Penicillium chrysogenum [Rajakumar 1983]
- Mn2+ (activates); Aspergillus ochraceus [Yao 2014b]
- Mn2+ (activates by about 30%); Aspergillus niger [Liu 2018]
- Mn2+ (at 1 mM stimulates by 15.23%); Aspergillus awamori [Chhokar 2010a]
- Mn2+ (highly stable in presence of 1 mM MnSO4); Aspergillus foetidus [Naidu 2008a]
- MnSO4 (activates); Aspergillus fumigatus [Cavalcanti 2018]
- Na+ (120.37% activity at 20 mM); Aspergillus awamori [Beena 2010]
- Na+ (124.69% activity at 1 mM); Aspergillus nidulans [Goncalves 2011]
- Na+ (activates 10% at 1 mM); Bacillus pumilus [Liang 2020]
- Na+ (activates by 10% at 1 mM, and inhibits at 5-10 mM); Staphylococcus lugdunensis [Chaitanyakumar 2016]
- Na+ (at 1 mM stimulates by 11%); Aspergillus awamori [Chhokar 2010a]
- Na+ (highly stable in presence of 1 mM NaCl); Aspergillus foetidus [Naidu 2008a]
- NH4+; Escherichia coli [Jana 2014]
- NH4+ (activates); Aspergillus ochraceus [Yao 2014b]
- NH4Cl (110.74% activity at 1 mM); Aspergillus nidulans [Goncalves 2011]
- Ni2+; Escherichia coli [Jana 2014]
- Ni2+ (NiCl2: 42% inhibition, at 20 mM concentration); Penicillium chrysogenum [Rajakumar 1983]
- Ni2+ (NiSO4, no effect at a concentration of 45 mM at 30°C); Candida sp. (in: Saccharomycetales) [Aoki 1976b]
- Ni2+ (NiSO4: 0.1 M, no effect on activity); Aspergillus oryzae [Iibuchi 1968]
- Urea (activates both isozymes TAH I and TAH II); Hypocreales sp. [Kasieczka-Burnecka 2007]
- Zn2+; Enterobacter cloacae [Jana 2014]
- Zn2+ (1 mM Zn2+ leads to 108% activity of the immobilized enzyme); uncultured bacterium [Yao 2014a]
- Zn2+ (142% activity at 1 mM); Aspergillus nidulans [Goncalves 2011]
- Zn2+ (ZnCl2 39% inhibition); Aspergillus niger [Barthomeuf 1994]
- Zn2+ (ZnCl2 70% inhibition, 0.1 M); Aspergillus oryzae [Iibuchi 1968]
- Zn2+ (ZnCl2 at 5 mM, free enzyme: 55.4% inhibition, immobilized enzyme: 29.3% inhibition); Aspergillus oryzae [Abdel-Naby 1999]
- Zn2+ (ZnCl2: 22% inhibition, ZnSO4: 45% inhibition, at 20 mM concentration); Penicillium chrysogenum [Rajakumar 1983]
- Zn2+ (activates); Aspergillus nidulans [Yao 2014b]
- Zn2+ (no effect of ZnCl2 and ZnSO4 at a concentration of 45 mM at 30°C); Candida sp. (in: Saccharomycetales) [Aoki 1976b]

Activators (+):
- Tween 20 and Triton X-100 have no effect; Aspergillus niger [Mata-Gomez 2009]
- addition of 0.5% (w/v) green tea extract increases enzyme activity; Aspergillus niger [Baik 2014]
- induction and repression patterns, overview; Aspergillus niger [Li 2006]
- induction of enzyme by substrates; Aspergillus niger, Rhizopus arrhizus, Aspergillus fischeri, Aspergillus flavus, Aspergillus oryzae, Trichoderma viride, Fusarium solani, Aspergillus japonicus [Aguilar 2001]
- no effect at 1 mM by Tween 80, DMSO, and EDTA; Lactiplantibacillus plantarum [Rodriguez 2008]
- non-polar organic solvents increase the tannase activity and polar solvents inhibit the tannase activity; Staphylococcus lugdunensis [Chaitanyakumar 2016]
- not affected by EDTA; Aspergillus niger [Bhardwaj 2003]
- poor activating effects by octane and dodecane, tannic acid induces the enzyme, effects of organic solvents on propyl gallate production by the enzyme, and effect of water content, overview; Aspergillus niger [Yu 2007]
- the enzyme is not affected by EDTA; Aspergillus sp. [Li 2006]
- 1-propanol (activates at a concentration of 3.6-7.3% v/v, at higher concentration it inhibits the propyl gallate synthesis reaction causing disruption of essential membrane functions and denaturation of enzyme); Aspergillus niger [Yu 2007]
- acetone; Aspergillus niger [Yu 2007]
- acetonitrile; Aspergillus nidulans [Yao 2014b]
- ammonium chloride (0.1% w/v, 4fold increased activity when used as nitrogen source); Rhizopus arrhizus [Kar 2003]
- ammonium nitrate (0.1% w/v, 1.2fold increased activity when used as nitrogen source); Rhizopus arrhizus [Kar 2003]
- ammonium sulfate (with FeSO4, when used as nitrogen source, 1.7fold increase in activity); Rhizopus arrhizus [Kar 2003]
- Benzene (activates by 15% at 20%); Staphylococcus lugdunensis [Chaitanyakumar 2016]
- Benzene (increases activity by 2fold at 60% v/v concentration); Aspergillus awamori [Chhokar 2010a]
- Benzene (optimum enzyme concentration should be 0.1 g mycelial dry weight per 10 ml benzene); Aspergillus niger [Yu 2007]
- Br- (1.6fold induction); Rhizopus arrhizus [Kar 2003]
- butanol (increases activity by 2fold at 60% v/v concentration); Aspergillus awamori [Chhokar 2010a]
- D-glucose; Aspergillus oryzae, Aspergillus japonicus [Abdel-Nabey 2011]
- D-glucose (glucose has a stimulatory effect on tannase synthesis in vivo at 0.1% w/v concentration); Aureobasidium pullulans [Banerjee 2007b]
- dithiothreitol (enhances activity at low concentrations of 0.2% (v/v) (108.1% residual activity) to 0.6% (v/v) (111.8% residual activity)); Aspergillus awamori [Beena 2010]
- DMSO (144% activity at 1 mM); Streptococcus gallolyticus [Jimenez 2014b]
- DMSO (about 130% activity at 1 mM); Lactiplantibacillus plantarum [Jimenez 2014a]
- EDTA; Lactiplantibacillus plantarum [Jana 2014]
- EDTA (1 mM EDTA leads to 106% activity of the immobilized enzyme); uncultured bacterium [Yao 2014a]
- EDTA (103.7% activity at 1 mM); Lactiplantibacillus pentosus [Ueda 2014]
- ethanol; Aspergillus nidulans [Yao 2014b]
- gallic acid; Aspergillus tamarii [Costa 2008]
- gallic acid (activates at a concentration up to 0.005 mM, at higher concentration it inhibits the propyl gallate synthesis reaction); Aspergillus niger [Yu 2007]
- heptane (at 20% of concentration increases activity by 19% after 60 min, and at 60% of concentration by 97% after 6 min); Aspergillus niger [Mata-Gomez 2009]
- hexane; Aspergillus niger [Yu 2007]
- hexane (activates by 15% at 20%); Staphylococcus lugdunensis [Chaitanyakumar 2016]
- Hg+ (slight activation at 1 mM, 105% activity); Rhizopus arrhizus [Kar 2003]
- Isopropanol; Aspergillus nidulans [Yao 2014b]
- KH2PO4 (slightly); Aspergillus fumigatus [Cavalcanti 2018]
- methanol (at 1% v/v); Aspergillus fumigatus [Cavalcanti 2018]
- Mg2+ (activates); Aspergillus foetidus [Mukherjee 2006]
- Mg2+ (activation at 1 mM, 137.9% activity); Rhizopus arrhizus [Kar 2003]
- N,N-Dimethylformamide; Aspergillus niger [Yu 2007]
- petroleum ether (at 20% of concentration increases activity by 19% after 60 min, and at 60% of concentration by 73% after 6 min); Aspergillus niger [Mata-Gomez 2009]
- Pyridine; Aspergillus niger [Yu 2007]
- S2O32- (2.2fold induction); Rhizopus arrhizus [Kar 2003]
- SDS; Aspergillus nidulans [Yao 2014b]
- SDS (1% (v/v) SDS shows stimulatory (13.2%) effect on tannase activity); Bacillus subtilis [Jana 2014]
- SDS (138.96% activity at 0.01% (v/v)); Aspergillus nidulans [Goncalves 2011]
- SDS (activates at 1% by 20%); Staphylococcus lugdunensis [Chaitanyakumar 2016]
- SDS (at 1% w/v); Aspergillus fumigatus [Cavalcanti 2018]
- sodium cholate; Talaromyces variabilis [Sharma 2007, Sharma 2008]
- sodium lauryl sulfate (45% increase of activity at 1% (v/v)); Aspergillus heteromorphus [Chhokar 2010b]
- sodium taurocholate; Talaromyces variabilis [Sharma 2007, Sharma 2008]
- Sodium thioglycolate (an increase in residual enzyme activity from 23.1% (0.2% concentration) to a maximum of 321.2% (1.0% concentration) is noted along with an increase in its concentration); Aspergillus awamori [Beena 2010]
- Tannic acid (enzyme is inducible); Bacillus cereus [Mondal 2001]
- Tannic acid (maximum enzyme production (9.38 U/ml) is recorded after 96 h of incubation at 35°C, initial pH 5, in submerged culture (200 rpm) utilising 2% (w/v) tannic acid as a sole carbon source); Fusarium subglutinans [Hamdy 2008]
- Tannic acid (required for enzyme induction, best at 1% w/v tannic acid for the intracellular enzyme, and at 2% w/v for the extracellular enzyme); Aspergillus aculeatus [Banerjee 2001]
- Toluene (activates by 50% at 20%); Staphylococcus lugdunensis [Chaitanyakumar 2016]
- Triton X-100; Aspergillus nidulans [Yao 2014b]
- Triton X-100 (121.63% activity at 0.01% (v/v)); Aspergillus nidulans [Goncalves 2011]
- Triton X-100 (about 150% activity at 1 mM); Lactiplantibacillus plantarum [Jimenez 2014a]
- Triton-X100; Aspergillus fumigatus [Cavalcanti 2018]
- Tween 40 (best at 0.4% v/v, above that concentration it inhibits the enzyme); Rhizopus arrhizus [Kar 2003]
- Tween 80 (119% activity at 1 mM); Streptococcus gallolyticus [Jimenez 2014b]
- Tween 80 (at 0.1% of concentration increases activity by 25% after 60 min); Aspergillus niger [Mata-Gomez 2009]
- Tween 80 (best at 0.05% v/v, above that concentration it inhibits the enzyme); Rhizopus arrhizus [Kar 2003]
- Urea; Hypocreales sp. [Yao 2014b]
- Urea (1 mM urea leads to 106% and 113% activity for the free and immobilized enzyme, respectively); uncultured bacterium [Yao 2014a]
- Urea (106% activity at 1 mM); uncultured bacterium [Yao 2011]
- Urea (119.5% activity at 1 mM); Lactiplantibacillus pentosus [Ueda 2014]
- Urea (about 1.8fold at 4 mM, no effect at 1-3 M); Aspergillus fumigatus [Cavalcanti 2018]
- Urea (at 1.5 M maximal enhancement of activity, at 3 M 50% inhibition); Rhizopus arrhizus [Kar 2003]
- Urea (slightly activates the enzyme at 0.5 M, but inhibits at higher concentration, 50% inhibition at 3 M); Rhizopus arrhizus, Aspergillus foetidus [Mukherjee 2006]

Inhibitors (-):
- 1 mM DMSO has no significant effect; Lactiplantibacillus plantarum [Curiel 2009]
- 1 mM Zn2+ has no effect; Aspergillus awamori [Chhokar 2010a]
- EDTA, Mg2+, Mn2+, Ca2+, Zn2+ and EDTA have no or only weak effects; Blastobotrys adeninivorans [Boeer 2009]
- at 0.1% and 0.01% of concentration, Ca2+, Tween 20 and Triton X-100 have no effect at 30°C; Aspergillus niger [Mata-Gomez 2009]
- induction and repression patterns, overview; Aspergillus niger [Li 2006]
- no effect at 1 mM by K+, Ca2+, Zn2+, Tween 80, urea, DMSO, and EDTA; Lactiplantibacillus plantarum [Rodriguez 2008]
- no inhibition by EDTA; Bacillus pumilus [Liang 2020]
- no inhibition by Triton X-100; Talaromyces variabilis [Sharma 2007]
- no inhibition of the extracellular enzyme by PMSF; Aspergillus aculeatus [Banerjee 2001]
- no or poor inhibition by Ca2+, CuCl2, Hg2+, Mg2+, and Zn2+; Aspergillus fumigatus [Cavalcanti 2018]
- non-polar organic solvents increase the tannase activity and polar solvents inhibit the tannase activity; Staphylococcus lugdunensis [Chaitanyakumar 2016]
- not affected by EDTA; Aspergillus niger [Bhardwaj 2003]
- not inhibited by EDTA; Blastobotrys adeninivorans [Yao 2014b]
- not inhibited by benzoic acid and 3-methyl-benzoic acid; Aspergillus oryzae [Iibuchi 1972]
- not inhibited by iodoacetamide; Aspergillus heteromorphus [Chhokar 2010b]
- not inhibited by o-phenanthroline, PMSF, EDTA, 2-mercaptomethanol, sodium thioglycolate; Aspergillus niger [Barthomeuf 1994]
- the enzyme is not affected by EDTA; Aspergillus sp. [Li 2006]
- the enzyme is not inhibited by 1-4 M NaCl; uncultured bacterium [Yao 2011]
- 1,10-phenanthroline; Talaromyces variabilis, Aspergillus foetidus, Rhizopus arrhizus [Sharma 2007, Mukherjee 2006]
- 1,10-phenanthroline (40% residual activity at 1 mM); Talaromyces variabilis [Sharma 2008]
- 1,10-phenanthroline (42% inhibition at 1 mM); Aspergillus heteromorphus [Chhokar 2010b]
- 1,10-phenanthroline (slight inhibition, 1 mM, 88% remaining activity); Rhizopus arrhizus [Kar 2003]
- 1,2-dihydroxybenzene (competitive); Aspergillus oryzae [Iibuchi 1972]
- 1,3-dihydroxybenzene (competitive); Aspergillus oryzae [Iibuchi 1972]
- 1,4-dihydroxybenzene (competitive); Aspergillus oryzae [Iibuchi 1972]
- 1-[(naphthalen-1-yl)oxy]-3-[(propan-2-yl)amino]propan-2-ol; Talaromyces variabilis [Sharma 2007]
- 1-[(naphthalen-1-yl)oxy]-3-[(propan-2-yl)amino]propan-2-ol (49.6% residual activity at 1 mM); Talaromyces variabilis [Sharma 2008]
- 1-propanol (activates at a concentration of 3.6-7.3% v/v, at higher concentration it inhibits the propyl gallate synthesis reaction causing disruption of essential membrane functions and denaturation of enzyme); Aspergillus niger [Yu 2007]
- 1-propanol (inhibits the enzymatic hydrolysis of propyl gallate); Lactiplantibacillus plantarum [Fernandez-Lorente 2011]
- 2,3-Dihydroxybenzoic acid (competitive); Aspergillus oryzae [Iibuchi 1972]
- 2,5-dihydroxybenzoic acid (competitive); Aspergillus oryzae [Iibuchi 1972]
- 2,6-dihydroxybenzoic acid (noncompetitive); Aspergillus oryzae [Iibuchi 1972]
- 2-hydroxybenzoic acid (competitive); Aspergillus oryzae [Iibuchi 1972]
- 2-mercaptoethanol; Aspergillus fischeri, Aspergillus flavus, Aspergillus japonicus, Aspergillus niger, Aspergillus oryzae, Aspergillus foetidus, Rhizopus arrhizus, Bacillus subtilis, Lactiplantibacillus plantarum, Hypocreales sp. [Aguilar 2001, Mukherjee 2006, Jana 2014, Yao 2014b]
- 2-mercaptoethanol (1 mM, 68.3% remaining activity); Rhizopus arrhizus [Kar 2003]
- 2-mercaptoethanol (16% residual activity at 1 mM); Streptococcus gallolyticus [Jimenez 2014b]
- 2-mercaptoethanol (39% inhibition at 1 mM); Lactiplantibacillus plantarum [Rodriguez 2008]
- 2-mercaptoethanol (at 1 mM); Aspergillus fumigatus [Cavalcanti 2018]
- 2-mercaptoethanol (complete inhibition at 1%); Staphylococcus lugdunensis [Chaitanyakumar 2016]
- 2-mercaptoethanol (inhibits both isozymes TAH I and TAH II); Hypocreales sp. [Kasieczka-Burnecka 2007]
- 2-mercaptoethanol 41% inhibition at 1 mM; Paecilomyces variotii [Battestin 2007a]
- 3,4-dihydroxybenzoic acid (competitive); Aspergillus oryzae [Iibuchi 1972]
- 3,5-Dihydroxybenzoic acid (competitive); Aspergillus oryzae [Iibuchi 1972]
- 3-Hydroxybenzoic acid (competitive); Aspergillus oryzae [Iibuchi 1972]
- 4-Aminobenzoic acid (81.9% residual activity at 1 mM); Aspergillus heteromorphus [Chhokar 2010b]
- 4-Aminobenzoic acid 25% inhibition at 1 mM; Paecilomyces variotii [Battestin 2007a]
- 4-chloromercuribenzoate; Hypocreales sp. [Yao 2014b]
- 4-chloromercuribenzoate (inhibits both isozymes TAH I and TAH II); Hypocreales sp. [Kasieczka-Burnecka 2007]
- 4-hydroxybenzoic acid (competitive); Aspergillus oryzae [Iibuchi 1972]
- 8-hydroxyquinoline (47.2% residual activity at 1 mM); Talaromyces variabilis [Sharma 2008]
- acetic acid (completely inhibits activity); Aspergillus awamori [Chhokar 2010a]
- acetone (at 1% v/v); Aspergillus fumigatus [Cavalcanti 2018]
- acetone (at 60% of concentration, completely inhibits activity at 30°C); Aspergillus niger [Mata-Gomez 2009]
- acetone (complete inactivation); Talaromyces variabilis [Sharma 2007]
- acetone (gradual decrease in activity with increasing concentration, at 60%, activity is reduced to 55.01%); Aspergillus awamori [Chhokar 2010a]
- acetonitrile (at 1% v/v); Aspergillus fumigatus [Cavalcanti 2018]
- Ag+; Bacillus subtilis, Aspergillus niger, Hypocreales sp. [Jana 2014, Yao 2014b]
- Ag+ (51% residual activity at 1 mM); uncultured bacterium [Yao 2011]
- Ag+ (57% residual activity at 5 mM); Aspergillus heteromorphus [Chhokar 2010b]
- Ag+ (inhibits both isozymes TAH I and TAH II); Hypocreales sp. [Kasieczka-Burnecka 2007]
- Ag+ (slight competitive inhibition at 1 mM, 82.4% remaining activity); Rhizopus arrhizus [Kar 2003]
- AgNO3 (98.77% residual activity at 1 mM); Aspergillus nidulans [Goncalves 2011]
- Al3+; Escherichia coli [Jana 2014]
- Al3+ (75.14% residual activity at 1 mM); Aspergillus nidulans [Goncalves 2011]
- Al3+ (97% residual activity at 1 mM); uncultured bacterium [Yao 2011]
- Al3+ (complete inhibition at 1 mM); Aspergillus awamori [Beena 2010]
- alpha-glutathione (inhibits both isozymes TAH I and TAH II); Hypocreales sp. [Kasieczka-Burnecka 2007]
- Ba2+; Aspergillus foetidus, Rhizopus arrhizus, Bacillus subtilis, Enterobacter cloacae, Aspergillus niger, Aspergillus fumigatus [Mukherjee 2006, Jana 2014, Yao 2014b, Cavalcanti 2018, Liu 2018]
- Ba2+ (27% inhibition at 1 mM); Kluyveromyces marxianus [Mahmoud 2018]
- Ba2+ (competitive inhibition at 1 mM, 5.4% remaining activity); Rhizopus arrhizus [Kar 2003]
- Ba2+ (competitive inhibitor); Fusarium subglutinans [Hamdy 2008]
- Ba2+ (complete inhibition at 5 mM); Aspergillus awamori [Beena 2010]

References:
[Rajakumar 1983] Rajakumar, G.S.; Nandy, S.C. Isolation, purification, and some properties of Penicillium chrysogenum tannase (1983), Appl. Environ. Microbiol., 46, 525-527.
[Aoki 1976b] Aoki, K.; Shinke, R.; Nishira, H. Purification and some properties of yeast tannase (1976), Agric. Biol. Chem., 40, 79-85.
[Iibuchi 1972] Iibuchi, S.; Minoda, Y.; Yamada, K. Hydrolizing pathway, substrate specificity and inhibition of tannin acyl hydrolase of Asp. oryzae No. 7 (1972), Agric. Biol. Chem., 36, 1553-1562.
[Iibuchi 1968] Iibuchi, S.; Minoda, Y.; Yamada, K. Studies on tannin acyl hydrolase of microorganisms. Part III. Purification of the enzyme and some proporties of it (1968), Agric. Biol. Chem., 32, 803-809.
[Abdel-Naby 1999] Abdel-Naby, M.A.; Sherif, A.A.; El-Tanash, A.B.; Mankarios, A.T. Immobilization of Aspergillus oryzae tannase and properties of the immobilized enzyme (1999), J. Appl. Microbiol., 87, 108-114.
[Barthomeuf 1994] Barthomeuf, C.; Regerat, F.; Pourrat, H. Production, purification and characterization of a tannase from Aspergillus niger LCF 8 (1994), J. Ferment. Bioeng., 77, 320-323.
[Aguilar 2001] Aguilar, C.N.; Gutierrez-Sanchez, G. Review: sources, properties, applications and potential uses of tannin acyl hydrolase (2001), Food Sci. Technol. Int., 7, 373-382.
[Banerjee 2001] Banerjee, D.; Mondal, K.C.; Pati, B.R. Production and characterization of extracellular and intracellular tannase from newly isolated Aspergillus aculeatus DBF 9 (2001), J. Basic Microbiol., 41, 313-318.
[Bhardwaj 2003] Bhardwaj, R.; Singh, B.; Bhat, T.K. Purification and characterization of tannin acyl hydrolase from Aspergillus niger MTCC 2425 (2003), J. Basic Microbiol., 43, 449-461.
[Mondal 2001] Mondal, K.C.; Banerjee, D.; Banerjee, R.; Pati, B.R. Production and characterization of tannase from Bacillus cereus KBR9 (2001), J. Gen. Appl. Microbiol., 47, 263-267.
[Kar 2003] Kar, B.; Banerjee, R.; Bhattacharyya, B.C. Effect of additives on the behavioural properties of tannin acyl hydrolase (2003), Proc. Biochem., 38, 1285-1293.
[Sabu 2005] Sabu, A.; Kiran, G.S.; Pandey, A. Purification and characterization of tannin acyl hydrolase from Aspergillus niger ATCC 16620 (2005), Food Technol. Biotechnol., 43, 133-138.
[Kasieczka-Burnecka 2007] Kasieczka-Burnecka, M.; Kuc, K.; Kalinowska, H.; Knap, M.; Turkiewicz, M. Purification and characterization of two cold-adapted extracellular tannin acyl hydrolases from an Antarctic strain Verticillium sp. P9 (2007), Appl. Microbiol. Biotechnol., 77, 77-89.
[Sharma 2007] Sharma, S.; Agarwal, L.; Saxena, R.K. Purification, immobilization and characterization of tannase from Penicillium variable (2007), Biores. Technol., 99, 2544-2551.
[Battestin 2007a] Battestin, V.; Macedo, G.A. Effects of temperature, pH and additives on the activity of tannase produced by Paecilomyces variotii (2007), Electron. J. Biotechnol., 10, 191-199.
[Rodriguez 2008] Rodriguez, H.; de Las Rivas, B.; Gomez-Cordoves, C.; Munoz, R. Characterization of tannase activity in cell-free extracts of Lactobacillus plantarum CECT 748(T) (2008), Int. J. Food Microbiol., 121, 92-98.
[Li 2006] Li, M.; Kai, Y.; Qiang, H.; Dongying, J. Biodegradation of gallotannins and ellagitannins (2006), J. Basic Microbiol., 46, 68-84.
[Banerjee 2007b] Banerjee, D.; Pati, B.R. Optimization of tannase production by Aureobasidium pullulans DBS66 (2007), J. Microbiol. Biotechnol., 17, 1049-1053.
[Mukherjee 2006] Mukherjee, G.; Banerjee, R. Effects of temperature, pH and additives on the activity of tannase produced by a co-culture of Rhizopus oryzae and Aspergillus foetidus (2006), World J. Microbiol. Biotechnol., 22, 207-212.
[Yu 2007] Yu, X.; Li, Y.; Zhou, S.; Zheng, Y. Synthesis of propyl gallate by mycelium-bound tannase from Aspergillus niger in organic solvent (2007), World J. Microbiol. Biotechnol., 23, 1091-1098.
[Sharma 2008] Sharma, S.; Agarwal, L.; Saxena, R.K. Purification, immobilization and characterization of tannase from Penicillium variable (2008), Bioresour. Technol., 99, 2544-2551.
[Murugan 2008] Murugan, S.; Devi, P.U.; Mahesh, P.; Suja, S.; Mani, K.R. Production of tannase by Citrobacter freundii under solid state fermentation and its application in fruit juices debittering (2008), Biosci. Biotechnol. Res. Asia, 5, 301-306.
[Costa 2008] Costa, A.M.; Ribeiro, W.X.; Kato, E.; Monteiro, A.R.; Peralta, R.M. Production of tannase by Aspergillus tamarii in submerged cultures (2008), Braz. Arch. Biol. Technol., 51, 399-404.
[Naidu 2008a] Naidu, R.B.; Saisubramanian, N.; Selvakumar, D.; Janardhanan, S.; Puvanakrishnan, R. Partial purification of tannase from Aspergillus foetidus by aqueous two phase extraction and its characterization (2008), Curr. Trends Biotechnol. Pharm., 2, 201-207.
[Enemuor 2009] Enemuor, S.; Odibo, F. Culture conditions for the production of a tannase of Aspergillus tamarii IMI388810 (B) (2009), Afr. J. Biotechnol., 8, 2554-2557.
[Chhokar 2010a] Chhokar, V.; Sangwan, M.; Beniwal, V.; Nehra, K.; Nehra, K.S. Effect of additives on the activity of tannase from Aspergillus awamori MTCC9299 (2010), Appl. Biochem. Biotechnol., 160, 2256-2264.
[Rodrigues 2008] Rodrigues, T.; Pinto, G.; Goncalves, L. Effects of inoculum concentration, temperature, and carbon sources on tannase production during solid state fermentation of cashew apple bagasse (2008), Biotechnol. Bioprocess Eng., 13, 571-576.
[Curiel 2009] Curiel, J.A.; Rodriguez, H.; Acebron, I.; Mancheno, J.M.; De Las Rivas, B.; Munoz, R. Production and physicochemical properties of recombinant Lactobacillus plantarum tannase (2009), J. Agric. Food Chem., 57, 6224-6230.
[Mahapatra 2009] Mahapatra, S.; Banerjee, D. Extracellular tannase production by endophyitc Hyalopus sp (2009), J. Gen. Appl. Microbiol., 55, 255-259.
[Mata-Gomez 2009] Mata-Gomez, M.; Rodriguez, L.V.; Ramos, E.L.; Renovato, J.; Cruz-Hernandez, M.A.; Rodriguez, R.; Contreras, J.; Aguilar, C.N. A novel tannase from the xerophilic fungus Aspergillus niger GH1 (2009), J. Microbiol. Biotechnol., 19, 987-996.
[Mohapatra 2009] Mohapatra, P.K.; Pati, B.R.; Mondal, K.C. Effect of amino acids on tannase biosynthesis by Bacillus licheniformis KBR6 (2009), J. Microbiol. Immunol. Infect., 42, 172-175.
[Hamdy 2008] Hamdy, H. Purification and characterisation of a newly isolated stable long-life Tannase produced by F. subglutinans (Wollenweber and Reinking) Nelson et al (2008), J. Pharm. Innov., 3, 142-151.
[Boeer 2009] Boeer, E.; Bode, R.; Mock, H.P.; Piontek, M.; Kunze, G. Atan1p-an extracellular tannase from the dimorphic yeast Arxula adeninivorans: molecular cloning of the ATAN1 gene and characterization of the recombinant enzyme (2009), Yeast, 26, 323-337.
[Beena 2011] Beena, P.S.; Basheer, S.M.; Bhat, S.G.; Bahkali, A.H.; Chandrasekaran, M. Propyl gallate synthesis using acidophilic tannase and simultaneous production of tannase and gallic acid by marine Aspergillus awamori BTMFW032 (2011), Appl. Biochem. Biotechnol., 164, 612-628.
[Chhokar 2010b] Chhokar, V.; Seem, S.; Beniwal, V.; Salar, R.; Nehra, K.; Kumar, A.; Rana, J. Purification and characterization of extracellular tannin acyl hydrolase from Aspergillus heteromorphus MTCC 8818 (2010), Biotechnol. Bioprocess Eng., 15, 793-799.
[Abdel-Nabey 2011] Abdel-Nabey, M.; Sherief, A.; EL-Tanash, A. Tannin biodegradation and some factors affecting tannase production by two Aspergillus sp. (2011), Biotechnology, 10, 149-158.
[Flores-Maltos 2011] Flores-Maltos, A.; Rodriguez-Duran, L.V.; Renovato, J.; Contreras, J.C.; Rodriguez, R.; Aguilar, C.N. Catalytical properties of free and immobilized Aspergillus niger tannase (2011), Enzyme Res., 2011, 768183.
[Fernandez-Lorente 2011] Fernandez-Lorente, G.; Bolivar, J.; Rocha-Martin, J.; Curiel, J.; Munoz, R.; De Las Rivas, B.; Carrascosa, A.; Guisan, J. Synthesis of propyl gallate by transesterification of tannic acid in aqueous media catalysed by immobilised derivatives of tannase from Lactobacillus plantarum (2011), Food Chem., 128, 214-217.
[Yao 2011] Yao, J.; Fan, X.J.; Lu, Y.; Liu, Y.H. Isolation and characterization of a novel tannase from a metagenomic library (2011), J. Agric. Food Chem., 59, 3812-3818.
[Beena 2010] Beena, P.S.; Soorej, M.B.; Elyas, K.K.; Sarita, G.B.; Chandrasekaran, M. Acidophilic tannase from marine Aspergillus awamori BTMFW032 (2010), J. Microbiol. Biotechnol., 20, 1403-1414.
[Goncalves 2011] Goncalves, H.; Riul, A.; Terenzi, H.; Jorge, J.; Guimaraes, L. Extracellular tannase from Emericella nidulans showing hypertolerance to temperature and organic solvents (2011), J. Mol. Catal. B, 71, 29-35.
[Ordonez 2011] Ordonez, R.; Colombo, I.; Alberto, M.; Isla, M. Production of tannase from wood-degrading fungus using as substrate plant residues: purification and characterization (2011), World J. Microbiol. Biotechnol., 27, 2325-2333.
[Jimenez 2014a] Jimenez, N.; Esteban-Torres, M.; Mancheno, J.M.; de Las Rivas, B.; Munoz, R. Tannin degradation by a novel tannase enzyme present in some Lactobacillus plantarum strains (2014), Appl. Environ. Microbiol., 80, 2991-2997.
[Jimenez 2014b] Jimenez, N.; Barcenilla, J.M.; de Felipe, F.L.; de Las Rivas, B.; Munoz, R. Characterization of a bacterial tannase from Streptococcus gallolyticus UCN34 suitable for tannin biodegradation (2014), Appl. Microbiol. Biotechnol., 98, 6329-6337.
[Aguilar-Zarate 2014] Aguilar-Zarate, P.; Cruz-Hernandez, M.A.; Montanez, J.C.; Belmares-Cerda, R.E.; Aguilar, C.N. Enhancement of tannase production by Lactobacillus plantarum CIR1: validation in gas-lift bioreactor (2014), Bioprocess Biosyst. Eng., 37, 2305-2316.
[Jana 2014] Jana, A.; Halder, S.K.; Banerjee, A.; Paul, T.; Pati, B.R.; Mondal, K.C.; Das Mohapatra, P.K. Biosynthesis, structural architecture and biotechnological potential of bacterial tannase: a molecular advancement (2014), Biores. Technol., 157, 327-340.
[Ueda 2014] Ueda, S.; Nomoto, R.; Yoshida, K.; Osawa, R. Comparison of three tannases cloned from closely related Lactobacillus species: L. plantarum, L. paraplantarum, and L. pentosus (2014), BMC Microbiol., 14, 87.
[Baik 2014] Baik, J.H.; Suh, H.J.; Cho, S.Y.; Park, Y.; Choi, H.S. Differential activities of fungi-derived tannases on biotransformation and substrate inhibition in green tea extract (2014), J. Biosci. Bioeng., 118, 546-553.
[Yao 2014a] Yao, J.; Chen, Q.; Zhong, G.; Cao, W.; Yu, A.; Liu, Y. Immobilization and characterization of tannase from a metagenomic library and its use for removal of tannins from green tea infusion (2014), J. Microbiol. Biotechnol., 24, 80-86.
[Yao 2014b] Yao, J.; Guo, G.; Ren, G.; Liu, Y. Production, characterization and applications of tannase (2014), J. Mol. Catal. B, 101, 137-147.
[Cavalcanti 2018] Cavalcanti, R.M.F.; Jorge, J.A.; Guimaraes, L.H.S. Characterization of Aspergillus fumigatus CAS-21 tannase with potential for propyl gallate synthesis and treatment of tannery effluent from leather industry (2018), 3 Biotech, 8, 270 .
[Kumar 2016] Kumar, M.; Singh, A.; Beniwal, V.; Salar, R.K. Improved production of tannase by Klebsiella pneumoniae using Indian gooseberry leaves under submerged fermentation using Taguchi approach (2016), AMB Express, 6, 46 .
[Chaitanyakumar 2016] Chaitanyakumar, A.; Anbalagan, M. Expression, purification and immobilization of tannase from Staphylococcus lugdunensis MTCC 3614 (2016), AMB Express, 6, 89 .
[Mahmoud 2018] Mahmoud, A.E.; Fathy, S.A.; Rashad, M.M.; Ezz, M.K.; Mohammed, A.T. Purification and characterization of a novel tannase produced by Kluyveromyces marxianus using olive pomace as solid support, and its promising role in gallic acid production (2018), Int. J. Biol. Macromol., 107, 2342-2350 .
[Abdel-Naby 2016] Abdel-Naby, M.A.; El-Tanash, A.B.; Sherief, A.D. Structural characterization, catalytic, kinetic and thermodynamic properties of Aspergillus oryzae tannase (2016), Int. J. Biol. Macromol., 92, 803-811 .
[Liu 2018] Liu, F.; Wang, B.; Ye, Y.; Pan, L. High level expression and characterization of tannase tan7 using Aspergillus niger SH-2 with low-background endogenous secretory proteins as the host (2018), Protein Expr. Purif., 144, 71-75 .
[Liang 2020] Liang, W.; Xiong, T.; Wang, X.; Deng, H.; Bai, Y.; Fan, T.P.; Zheng, X.; Cai, Y. A novel feruloyl esterase with high rosmarinic acid hydrolysis activity from Bacillus pumilus W3 (2020), Int. J. Biol. Macromol., 161, 525-530.